Left side:
- 5-O-(L-seryl)-dTMP in DNA: GENERIC:18046; reactive part 5-O-(L-seryl)-dTMP residue (CHEBI:190922)
- H(+) [hydron]: CHEBI:15378; formula H, charge 1; SMILES [H+]
Right side:
- 5-aminoethoxy-methyl-dUMP in DNA: GENERIC:18047; reactive part 5-aminoethoxy-methyl-dUMP residue (CHEBI:190923)
- CO2 [carbon dioxide]: CHEBI:16526; formula CO2, charge 0; SMILES O=C=O
Reaction SMILES (left to right): *O[C@H]1C[C@H](N2C=C(COC[C@H]([NH3+])C(=O)[O-])C(=O)NC2=O)O[C@@H]1COP(*)(=O)[O-].[H+]>>*O[C@H]1C[C@H](N2C=C(COCC[NH3+])C(=O)NC2=O)O[C@@H]1COP(*)(=O)[O-].O=C=O
Status: approved, chemically balanced.

Enzymes curated in Swiss-Prot (1 proteins, 1 organisms):
- Salmonella phage ViI: gp226, O-seryl-dTMP PLP-dependent decarboxylase (E1XTJ1; experimental; PMID:34522950)

Literature: PMID:34522950

These participants make up RHEA:71571: 5-O-(L-seryl)-dTMP in DNA + H(+) = 5-aminoethoxy-methyl-dUMP in DNA + CO2
